# Famotidine Drug Metabolism Action Pathway (SMP0143359)

Organism: Homo sapiens
Category: Metabolite Pathway / Drug Action

## Compounds and other labels in the diagram
Famotidine